5-hydroxydodecatetraenal polyketide synthase
EC 2.3.1.281
Class: Transferases > Acyltransferases > Transferring groups other than aminoacyl groups
Systematic name: malonyl-CoA:malonyl-CoA malonyltransferase ((2E,5S,6E,8E,10E)-5-hydroxydodeca-2,6,8,10-tetraenal-forming)
Also called: cpkABC (gene names)

Reaction
* 6 malonyl-CoA + 5 NADPH + NADH + 6 H+ = (2E,5S,6E,8E,10E)-5-hydroxydodeca-2,6,8,10-tetraenal + 6 CoA + 5 NADP+ + NAD+ + 6 CO2 + 4 H2O

Reactions in KEGG
* 6 Malonyl-CoA + 5 NADPH + NADH + 6 H+ <=> (2E,5S,6E,8E,10E)-5-Hydroxydodeca-2,6,8,10-tetraenal + 6 CoA + 5 NADP+ + NAD+ + 6 CO2 + 4 H2O (R12337)

Substrates
* malonyl-CoA; NADPH; NADH; H+

Products
* (2E,5S,6E,8E,10E)-5-hydroxydodeca-2,6,8,10-tetraenal; CoA; NADP+; NAD+; CO2; H2O

Comment
* This polyketide synthase enzyme, characterized from the bacterium Streptomyces coelicolor A3(2), catalyses the first reaction in the biosynthesis of coelimycin P1. The enzyme is made of three proteins which together comprise six modules that contain a total of 28 domains. An NADH-dependent terminal reductase domain at the C-terminus of the enzyme catalyses the reductive release of the product.

Orthologs
* 5-hydroxydodecatetraenal polyketide synthase CpkA (cpkA, K23365)
* 5-hydroxydodecatetraenal polyketide synthase CpkB (cpkB, K23366)
* 5-hydroxydodecatetraenal polyketide synthase CpkC (cpkC, K23367)

History
* EC 2.3.1.281 created 2019

References
* Pawlik K et al. A cryptic type I polyketide synthase (cpk) gene cluster in Streptomyces coelicolor A3(2). Arch Microbiol 187:87-99 (2007) PMID:17009021
* Awodi UR et al. Thioester reduction and aldehyde transamination are universal steps in actinobacterial polyketide alkaloid biosynthesis. Chem Sci 8:411-415 (2017) PMID:28451186
